3-phosphoserine aminotransferase / phosphohydroxythreonine aminotransferase (Phosphoserine aminotransferase, serC, UniProt A6V2Q8)

Organism: Pseudomonas paraeruginosa PA7
EC: 2.6.1.52
Copies in the complex: 2

Function
Catalyzes the reversible conversion of 3-phosphohydroxypyruvate to phosphoserine and of 3-hydroxy-2-oxo-4-phosphonooxybutanoate to phosphohydroxythreonine.